EC 6.1.1.27: O-phosphoserine--tRNA ligase

Reaction catalysed:
- tRNA(Cys) + O-phospho-L-serine + ATP = O-phospho-L-seryl-tRNA(Cys) + AMP + diphosphate
Other names: O-phosphoseryl-tRNA ligase; SepRS
Comments:
- In organisms like Archaeoglobus fulgidus lacking EC 6.1.1.16 for the direct Cys-tRNA(Cys) formation, Cys-tRNA(Cys) is produced by an indirect pathway, in which EC 6.1.1.27 ligates O-phosphoserine to tRNA(Cys), and EC 2.5.1.73 converts the produced O-phospho-L-seryl-tRNA(Cys) to Cys-tRNA(Cys).
- The SepRS/SepCysS pathway is the sole route for cysteine biosynthesis in the organism.
- Methanosarcina mazei can use both pathways, the direct route using EC 6.1.1.16 and the indirect pathway with EC 6.1.1.27 and EC 2.5.1.73.
- Formerly EC 6.1.1.n2.
Class: Ligases (EC 6.-.-.-) > Forming carbon-oxygen bonds (EC 6.1.-.-) > Ligases forming aminoacyl-tRNA and related compounds (EC 6.1.1.-)
Rhea reactions: tRNA(Cys) + O-phospho-L-serine + ATP = O-phospho-L-seryl-tRNA(Cys) + AMP + diphosphate (RHEA:25678)

Swiss-Prot proteins (21 in 21 organisms):
- Archaeoglobus fulgidus (strain ATCC 49558 / DSM 4304 / JCM 9628 / NBRC 100126 / VC-16): sepS (O30126)
- Methanocaldococcus jannaschii (strain ATCC 43067 / DSM 2661 / JAL-1 / JCM 10045 / NBRC 100440) (Methanococcus jannaschii): sepS (Q59054)
- Methanocella arvoryzae (strain DSM 22066 / NBRC 105507 / MRE50): sepS (Q0W0T4)
- Methanococcoides burtonii (strain DSM 6242 / NBRC 107633 / OCM 468 / ACE-M): sepS (Q12XG0)
- Methanococcus aeolicus (strain ATCC BAA-1280 / DSM 17508 / OCM 812 / Nankai-3): sepS (A6UVW6)
- Methanococcus maripaludis (strain C5 / ATCC BAA-1333): sepS (A4FYB1)
- Methanococcus maripaludis (strain C6 / ATCC BAA-1332): sepS (A9A794)
- Methanococcus maripaludis (strain C7 / ATCC BAA-1331): sepS (A6VJZ5)
- Methanococcus maripaludis (strain DSM 14266 / JCM 13030 / NBRC 101832 / S2 / LL): sepS (Q6LZE1)
- Methanococcus vannielii (strain ATCC 35089 / DSM 1224 / JCM 13029 / OCM 148 / SB): sepS (A6USJ0)
- Methanocorpusculum labreanum (strain ATCC 43576 / DSM 4855 / Z): sepS (A2SQV5)
- Methanoculleus marisnigri (strain ATCC 35101 / DSM 1498 / JR1): sepS (A3CXN8)
- Methanopyrus kandleri (strain AV19 / DSM 6324 / JCM 9639 / NBRC 100938): sepS (Q8TY66)
- Methanoregula boonei (strain DSM 21154 / JCM 14090 / 6A8): sepS (A7I4Y4)
- Methanosarcina acetivorans (strain ATCC 35395 / DSM 2834 / JCM 12185 / C2A): sepS (Q8TUH7)
- Methanosarcina barkeri (strain Fusaro / DSM 804): sepS (Q46D71)
- Methanosarcina mazei (strain ATCC BAA-159 / DSM 3647 / Goe1 / Go1 / JCM 11833 / OCM 88) (Methanosarcina frisia): sepS (Q8PX39)
- Methanosphaerula palustris (strain ATCC BAA-1556 / DSM 19958 / E1-9c): sepS (B8GJL9)
- Methanospirillum hungatei JF-1 (strain ATCC 27890 / DSM 864 / NBRC 100397 / JF-1): sepS (Q2FSR2)
- Methanothermobacter thermautotrophicus (strain ATCC 29096 / DSM 1053 / JCM 10044 / NBRC 100330 / Delta H) (Methanobacterium thermoautotrophicum): sepS (O27545)
- Methanothrix thermoacetophila (strain DSM 6194 / JCM 14653 / NBRC 101360 / PT) (Methanosaeta thermophila): sepS (A0B632)
